Curated chemical-gene interactions, Comparative Toxicogenomics Database
Organism: Mus musculus

Effects on cell and tissue processes:
- the compound results in increased membrane lipid catabolic process, in Lung, Microsomes (PMID 6411900)
- the compound results in increased membrane lipid catabolic process, in Kidney, Microsomes (PMID 6411900)

Compound: Carubicin (MeSH D002360)
